vgll4l (ZFIN:ZDB-GENE-070112-1682)
GO-CAM causal activity model. Organism: Danio rerio.

Annotated activities:
- vgll4l acts causally upstream of or within embryonic cranial skeleton morphogenesis [PMID 23559552]
Other statements:
- vgll4l has no recorded location [GO_REF:0000015]